Ortholog: phenylacetaldehyde oxime monooxygenase
KEGG ortholog K00495
Symbol: CYP71AN24
EC: 1.14.14.44

Reactions catalysed
* (Z)-Phenylacetaldehyde oxime <=> Phenylacetonitrile + H2O (R07638)
* (E)-Phenylacetaldoxime <=> (Z)-Phenylacetaldehyde oxime (R10041)
* Phenylacetonitrile + [Reduced NADPH---hemoprotein reductase] + Oxygen <=> Mandelonitrile + [Oxidized NADPH---hemoprotein reductase] + H2O (R11733)

Pathways
* Cyanoamino acid metabolism (map00460)
* Metabolic pathways (map01100)
* Biosynthesis of secondary metabolites (map01110)

Functional classification
* KEGG Orthology (KO) > Brite Hierarchies > Protein families: metabolism > Cytochrome P450
* Enzymes > 1. Oxidoreductases > 1.14  Acting on paired donors, with incorporation or reduction of molecular oxygen > 1.14.14  With reduced flavin or flavoprotein as one donor, and incorporation of one atom of oxygen into the other donor > 1.14.14.44  phenylacetaldehyde oxime monooxygenase
* Cytochrome P450 > Cytochrome P450, plant type > CYP71 family

References
* Yamaguchi T et al. Identification and characterization of CYP79D16 and CYP71AN24 catalyzing the first and second steps in L-phenylalanine-derived cyanogenic glycoside biosynthesis in the Japanese apricot, Prunus mume Sieb. et Zucc. Plant Mol Biol 86:215-23 (2014) doi:10.1007/s11103-014-0225-6
